# 5-Dehydro-L-gluconate <=> D-Tagaturonate
KEGG reaction R11772

[Equation]
5-Dehydro-L-gluconate <=> D-Tagaturonate

[Compounds]
- D-Tagaturonate (C00558, C6H10O7)
- 5-Dehydro-L-gluconate (C21644, C6H10O7)

[Pathways]
- Inositol phosphate metabolism (map00562)
- Metabolic pathways (map01100)

[Enzymes]
- (EC 5.1.-.-)

[Orthologs]
- 5-keto-L-gluconate epimerase (iolO, K22233)

[Comment]
- 5-keto-L-gluconate epimerase
